Methylamine degradation: steps and enzymes across species

Class: One-carbon metabolism. Curated in 6 organisms.

Members:
- Methylamine utilization protein MauD, 5 proteins
- Methylamine utilization protein MauE, 5 proteins
- Methylamine utilization protein MauF, 5 proteins
- Methylamine utilization protein MauG (EC 1.-.-.-), 4 proteins
- Methylamine utilization ferredoxin-type protein MauM, 4 proteins
- Methylamine utilization protein MauJ, 3 proteins
- Methylamine utilization protein MauL, 3 proteins
- Methylamine utilization ferredoxin-type protein MauN, 3 proteins
- Amicyanin, 2 proteins
- Amicyanin-alpha, 1 protein
- Azurin, 1 protein

Sub-pathway: formaldehyde from methylamine
Step 1 of 1:
- Methylamine dehydrogenase light chain (EC 1.4.9.1), 5 proteins: 2 oxidized [amicyanin] + methylamine + H2O = 2 reduced [amicyanin] + formaldehyde + NH4(+) + 2 H(+)
